Curated chemical-gene interactions, Comparative Toxicogenomics Database
Organism: Homo sapiens

The compound binds to protein:
- THRB (PMID 28973306)

Effects on cell and tissue processes:
- [fluroxypyr methylheptyl ester results in increased transepithelial transport] which results in increased secretion of the compound, in Caco-2 Cells (PMID 34417632)
- [polyethoxylated castor oil co-treated with dodecylbenzenesulfonic acid] affects the reaction [[fluroxypyr methylheptyl ester results in increased transepithelial transport] which results in increased secretion of the compound], in Caco-2 Cells (PMID 34417632)

Compound: 4,5-amino-3,5-dichloro-6-fluoro-2-pyridinyloxyacetic acid (MeSH C416382)
